Organism: Homo sapiens
Category: Metabolite Pathway / Metabolic

Description
Phosphatidylcholines (PC) are a class of phospholipids that incorporate a phosphocholine headgroup into a diacylglycerol backbone. They are the most abundant phospholipid in eukaryotic cell membranes and has both structural and signalling roles. In eukaryotes, there exist two phosphatidylcholine biosynthesis pathways: the Kennedy pathway and the methylation pathway. The Kennedy pathway begins with the direct phosphorylation of free choline into phosphocholine followed by conversion into CDP-choline and subsequently phosphatidylcholine. It is the major synthesis route in animals. The methylation pathway involves the 3 successive methylations of phosphatidylethanolamine to form phosphatidylcholine. The first reaction of the Kennedy pathway involves the cytosol-localized enzyme choline/ethanolamine kinase catalyzing the conversion of choline into phosphocholine. Second, choline-phosphate cytidylyltransferase, localized to the endoplasmic reticulum membrane, catalyzes the conversion of phosphocholine to CDP-choline. Last, choline/ethanolaminephosphotransferase catalyzes phosphatidylcholine biosynthesis from CDP-choline. It requires either magnesium or manganese ions as cofactors. A parallel Kennedy pathway forms phosphatidylethanolamine from ethanolamine - the only difference being a different enzyme, ethanolamine-phosphate cytidylyltransferase, catalyzing the second step. Phosphatidylethanolamine is also synthesized from phosphatidylserine in the mitochondrial membrane by phosphatidylserine decarboxylase. Phosphatidylethanolamine funnels into the methylation pathway in which phosphatidylethanolamine N-methyltransferase (PEMT) then catalyzes three sequential N-methylation steps to convert phosphatidylethanolamine to phosphatidylcholine. PEMT uses S-adenosyl-L-methionine as a methyl donor.

Reactions
1. PS(11D3/13M5) => PE(11D3/13M5) + Carbon dioxide; enzyme: Phosphatidylserine decarboxylase proenzyme (PISD)
2. PE(11D3/13M5) + S-Adenosylmethionine => S-Adenosylhomocysteine + PE-NMe(11D3/13M5); enzyme: Phosphatidylethanolamine N-methyltransferase (PEMT)
3. PE-NMe(11D3/13M5) + S-Adenosylmethionine => PE-NMe2(11D3/13M5) + S-Adenosylhomocysteine; enzyme: Phosphatidylethanolamine N-methyltransferase (PEMT); EC 2.1.1.71
4. PE-NMe2(11D3/13M5) + S-Adenosylmethionine => S-Adenosylhomocysteine + PC(11D3/13M5); enzyme: Phosphatidylethanolamine N-methyltransferase (PEMT); EC 2.1.1.71
5. Ethanolamine + Adenosine triphosphate => Adenosine diphosphate + Hydrogen Ion + O-Phosphoethanolamine; enzyme: Choline kinase alpha (CHKA); EC 2.7.1.82
6. Cytidine triphosphate + O-Phosphoethanolamine => CDP-Ethanolamine + Pyrophosphate; enzyme: Ethanolamine-phosphate cytidylyltransferase (PCYT2); EC 2.7.7.14
7. CDP-Ethanolamine + DG(11D3/13M5/0:0) => Cytidine monophosphate + PE(11D3/13M5); enzyme: Choline/ethanolaminephosphotransferase 1 (CEPT1)
8. Choline + Adenosine triphosphate => Adenosine diphosphate + Phosphorylcholine; enzyme: Choline kinase alpha (CHKA)
9. Cytidine triphosphate + Phosphorylcholine => CDP-Choline + Pyrophosphate; enzyme: Choline-phosphate cytidylyltransferase A (PCYT1A); EC 2.7.7.15
10. DG(11D3/13M5/0:0) + CDP-Choline => Cytidine monophosphate + Hydrogen Ion + PC(11D3/13M5); enzyme: Choline/ethanolaminephosphotransferase 1 (CEPT1)

Proteins
Phosphatidylethanolamine N-methyltransferase (PEMT, Q9UBM1); Phosphatidylserine decarboxylase proenzyme (PISD, Q9UG56); Ethanolamine-phosphate cytidylyltransferase (PCYT2, Q99447); Choline/ethanolaminephosphotransferase 1 (CEPT1, Q9Y6K0); Choline kinase alpha (CHKA, P35790); Choline-phosphate cytidylyltransferase A (PCYT1A, P49585)

Metabolites
Adenosine diphosphate; Adenosine triphosphate; CDP-Choline; CDP-Ethanolamine; Carbon dioxide; Choline; Cytidine monophosphate; Cytidine triphosphate; DG(11D3/13M5/0:0); Ethanolamine; Hydrogen Ion; O-Phosphoethanolamine; PC(11D3/13M5); PE(11D3/13M5); PE-NMe(11D3/13M5); PE-NMe2(11D3/13M5); PS(11D3/13M5); Phosphorylcholine; Pyrophosphate; S-Adenosylhomocysteine; S-Adenosylmethionine

References
PMID 19915674, PMID 22791820, PMID 10893425, PMID 24387990, PMID 24387991, PMID 7918629, PMID 9083101, PMID 14702039

Pathway: Phosphatidylcholine Biosynthesis PC(11D3/13M5) (SMP0030248, PW031130)